Text mining of the figure suggests these Homo sapiens genes: PRG4, SOX9, ADAMTS5, MMP3, SMAD5, SMAD1, SMAD2, SMAD3, MMP13, ALPL, RUNX2, IL6, STAT3

Caption: Effects of the different Transforming Growth Factor β (TGFβ) family members on articular cartilage biology and osteoarthritis (OA) development. On the left healthy articular cartilage is depicted, on the right osteoarthritic cartilage. The middle depicts how TGFβ family members regulate matrix turnover, chondrocyte proliferation, hypertrophy-like differentiation, and inflammation. An imbalance in these effects of TGFβ family members because of age- and/or inflammation-related changes contributes to OA development. ADAMTS5 = A disintegrin and metalloproteinase with thrombospondin motifs 5, ALPL = Alkaline phosphatase tissue-nonspecific isozyme, BAPX-1 = Homeobox protein Nkx-3.2, BMP = Bone morphogenetic protein, GDF = Growth differentiation factor, IL = interleukin, MMP = matrix metalloproteinase, NFκb = nuclear factor kappa-light-chain-enhancer of activated B cells, PRG4 = proteoglycan 4, RUNX2 = Runt-related transcription factor 2, SOX9 = Transcription factor SOX-9, and STAT3 = Signal transducer and activator of transcription 3.
Paper: TGFβ/BMP Signaling Pathway in Cartilage Homeostasis. Nathalie G.M. Thielen, et al. Cells. 2019 Sep;8(9):969. PMC6769927, F4
Pathway figure: The different Transforming Growth Factor B (TGFB) family members on articular cartilage biology and osteoarthritis (OA) development
